(2E,6Z,9Z,12Z,15Z,18Z)-Tetracosahexa-2,6,9,12,15,18-enoyl-CoA (cpd15093) in ModelSEED biochemistry

formula C45H66N7O17P3S, charge -4, mass 1102.0; SMILES CCCCC/C=C\C/C=C\C/C=C\C/C=C\C/C=C\CC/C=C/C(=O)SCCNC(=O)CCNC(=O)[C@H](O)C(C)(C)COP(=O)([O-])OP(=O)([O-])OC[C@H]1O[C@@H](n2cnc3c(N)ncnc32)[C@H](O)[C@@H]1OP(=O)([O-])[O-]; InChIKey UYOKHWFEUAJFMG-UIYHDVLFSA-J

Synonyms: (2E,6Z,9Z,12Z,15Z,18Z)-tetracosa-2,6,9,12,15,18-hexaenoyl-CoA; (2E,6Z,9Z,12Z,15Z,18Z)-tetracosahexaenoyl-CoA; (2E,6Z,9Z,12Z,15Z,18Z)-tetracosahexaenoyl-coenzyme A(4-)

KEGG C16387; MetaCyc CPD-18492; ChEBI 76364

Formed in:
- (6Z,9Z,12Z,15Z,18Z)-3-Hydroxytetracosapenta-6,9,12,15,18-enoyl-CoA <=> H2O + (2E,6Z,9Z,12Z,15Z,18Z)-Tetracosahexa-2,6,9,12,15,18-enoyl-CoA (rxn07741, EC 4.2.1.-)
- O2 + (6Z,9Z,12Z,15Z,18Z)-Tetracosapentaenoyl-CoA => H2O2 + (2E,6Z,9Z,12Z,15Z,18Z)-Tetracosahexa-2,6,9,12,15,18-enoyl-CoA (rxn43751)
- (3S,6Z,9Z,12Z,15Z,18Z)-3-hydroxytetracosa-6,9,12,15,18-pentaenoyl-CoA <=> H2O + (2E,6Z,9Z,12Z,15Z,18Z)-Tetracosahexa-2,6,9,12,15,18-enoyl-CoA (rxn45649)
Consumed in:
- FADH2 + (2E,6Z,9Z,12Z,15Z,18Z)-Tetracosahexa-2,6,9,12,15,18-enoyl-CoA => FAD + (6Z,9Z,12Z,15Z,18Z)-Tetracosapentaenoyl-CoA (rxn07740, EC 1.3.3.6)